FXYD6: pathway-derived functional interactions
Reactome functional interaction network. Organism: Homo sapiens.

FXYD6 is functionally linked, without direction, to [same complex, same reaction] ATP1A1, ATP1A2, ATP1A3, ATP1A4, ATP1B1, ATP1B2, ATP1B3.
FXYD6 is functionally linked, without direction, to [same reaction] FXYD1, FXYD2, FXYD3, FXYD4, FXYD7.